Zinc protoporphyrin-9
KEGG compound C03184
Also called: Zinc protoporphyrin

## Properties
* Formula: C34H32N4O4Zn
* Exact mass: 624.1715
* Mol weight: 626.02

## Cross-references
* CAS: 15442-64-5 137090-60-9
* PubChem: 6063
* PDB-CCD: ZNH[PDBj]
